Mesenchymal stem cells 
Organism: Homo sapiens
Source: Vesiclepedia, tissue

Members (696):
- ABCC1, ABHD14B, ACADVL, ACE, ACLY, ACO1, ACSL4, ACTA1, ACTA2, ACTB, ACTBL2, ACTN1, ACTN4, ACTR1A, ACTR2, ACTR3, ADAM10, ADD1, ADD3, ADGRL2, ADH5, AHCY, AHNAK, AIDA, AK1, AKAP12, AKR1B1, AKR1C1, AKR1C2, ALB, ALCAM, ALDH9A1, ALDOA, ALDOC, ALPL, ANKH, ANPEP, ANXA1, ANXA11, ANXA2, ANXA2P2, ANXA4, ANXA5, ANXA6, ANXA7, AP1B1, AP2A1, AP2A2, AP2B1, AP2M1
- APMAP, APPL2, APRT, ARF1, ARF4, ARF6, ARHGAP1, ARHGDIA, ARL6IP5, ARPC1B, ARPC2, ARPC3, ARPC4, ASPH, ATIC, ATL3, ATP1A1, ATP1A2, ATP1B3, ATP2A1, ATP2B1, ATP2B3, ATP2B4, ATP5F1A, ATP5F1B, ATP6V0D1, ATP6V1A, ATP6V1B2, ATP6V1E1, AZGP1, B2M, BANK1, BASP1, BLVRA, BRWD1, BSG, BST1, CAB39, CACNA2D1, CALHM5, CALM1, CALML5, CALR, CAMK2D, CAMK2G, CAND1, CANX, CAP1, CAPG, CAPN1
- CAPN2, CAPN5, CAPNS1, CAPZA1, CAPZB, CASP14, CAV1, CAVIN1, CAVIN3, CBR1, CBR3, CCT2, CCT3, CCT4, CCT5, CCT6A, CCT7, CCT8, CD109, CD151, CD248, CD276, CD44, CD47, CD59, CD63, CD81, CD9, CDC42, CDH13, CDSN, CEP290, CFL1, CHI3L1, CHP1, CKAP4, CLCA2, CLIC1, CLIC4, CLTC, CLTCL1, CNP, COL1A1, COL1A2, COL6A1, COL6A2, COL6A3, COPA, COPB2, COPS8
- CORO1C, COTL1, CPNE1, CPNE3, CPS1, CRIP2, CSRP1, CSTA, CSTB, CTNNA1, CTNNB1, CTNND1, CTSD, CUL4B, CYB5R3, CYBRD1, CYFIP1, DAD1, DCD, DDAH2, DDB1, DDOST, DEFA1B, DIP2C, DNAJC13, DNASE1L1, DPP3, DPP4, DPYSL2, DPYSL3, DSC1, DSG1, DSP, DSTN, DYNC1H1, DYNLL1, EBF3, ECHS1, EDIL3, EEF1A1, EEF1A2, EEF1G, EEF2, EFEMP1, EGFR, EHD1, EHD2, EHD4, EIF2S3, EIF3L
- EIF4A1, EIF4A3, EIF5A, EMP3, ENDOD1, ENG, ENO1, ENO2, ENPP1, EPB41L1, EPB41L2, EPHX1, EPPK1, ERBB4, ERLIN2, ESD, ESYT1, ESYT2, EZR, FABP5, FAP, FASN, FERMT2, FHL1, FHL2, FLG, FLG2, FLNA, FLNB, FLNC, FLOT1, FLOT2, FN1, FSCN1, FTH1, G6PD, GAB2, GANAB, GAP43, GAPDH, GARS1, GBE1, GCN1, GDI1, GDI2, GFPT1, GGT5, GIPC1, GJA1, GLIPR2
- GLO1, GNA11, GNA13, GNA14, GNAI1, GNAI2, GNAI3, GNAL, GNAQ, GNAS, GNAT2, GNB1, GNB2, GNB4, GNG12, GNPDA1, GNPNAT1, GOLGA7, GPI, GPNMB, GPX4, GSN, GSTM3, GSTM4, GSTO1, GSTP1, HADHA, HEBP1, HLA-A, HLA-B, HLA-DRA, HLA-DRB1, HLA-H, HRNR, HSD17B12, HSP90AA1, HSP90AA2P, HSP90AB1, HSP90B1, HSPA1A, HSPA4, HSPA5, HSPA8, HSPA9, HSPB1, HSPB6, HTRA1, ICAM1, IDE, IDH1
- IFITM2, IGF2R, IGFN1, IGSF8, ILK, IMPDH2, IPO5, IPO7, IQGAP1, IQSEC1, ITGA1, ITGA10, ITGA11, ITGA2, ITGA3, ITGA5, ITGA7, ITGAV, ITGB1, ITGB3, ITGB5, JAK1, JUP, KCTD12, KIF5B, KMT2C, KPNB1, KPRP, KRT1, KRT10, KRT12, KRT13, KRT14, KRT16, KRT17, KRT2, KRT24, KRT3, KRT31, KRT33A, KRT33B, KRT4, KRT5, KRT6A, KRT6B, KRT6C, KRT71, KRT75, KRT76, KRT77
- KRT78, KRT81, KRT84, KRT85, KRT9, KRTAP2-1, KRTAP9-1, LAMP1, LAMP2, LAP3, LASP1, LCE3C, LCP1, LDHA, LDHB, LGALS1, LGALS3, LGALS7B, LPAR1, LRP1, LRRN4CL, LTA4H, LYZ, MAP1B, MAP4K4, MAPK1, MARCKS, MAT2A, MDH1, MDH2, MEAK7, MFGE8, MLEC, MME, MMP14, MMP2, MOXD1, MRC2, MSN, MTAP, MTHFD1, MVP, MYADM, MYH9, MYL12B, MYL6, MYL6B, MYL9, MYO1A, MYO1B
- MYO1C, MYO1D, MYO6, MYOF, NAGK, NAPA, NCEH1, NCKAP1, NCSTN, NDC80, NDRG1, NFE2L3, NIBAN1, NIBAN2, NME1, NNMT, NOTCH2, NPC1, NPEPPS, NPTN, NQO1, NRAS, NRP1, NSF, NT5E, NUDC, OTUB1, P4HB, PA2G4, PAFAH1B1, PARK7, PCBP1, PCBP2, PCMT1, PCOLCE, PCYOX1, PDCD6IP, PDGFRB, PDIA3, PDIA4, PDIA6, PDLIM5, PEBP1, PFKL, PFKM, PFKP, PFN1, PFN2, PGAM2, PGD
- PGK1, PGLS, PGM1, PGRMC2, PHGDH, PI4KA, PIP, PKLR, PKM, PKP1, PLAUR, PLCD1, PLEC, PLIN3, PLP2, PLPP3, PLS1, PLS3, PLSCR3, PLXNB2, PLXND1, POSTN, POTEE, PPIA, PPIB, PPP1CC, PPP2R1A, PRDX1, PRDX2, PRDX4, PRDX5, PRDX6, PREP, PRKACA, PRKAR2A, PRKCB, PRKCSH, PRPH, PRSS1, PRSS3, PSMA1, PSMA2, PSMA3, PSMA5, PSMA6, PSMA7, PSMB1, PSMB2, PSMB3, PSMB4
- PSMC5, PSMD1, PSMD10, PSMD11, PSMD2, PSMD3, PSMD6, PSMD7, PTGES3, PTGFRN, PTGR1, PTPRA, PYGB, PYGL, RAB10, RAB11B, RAB13, RAB14, RAB18, RAB1A, RAB21, RAB22A, RAB23, RAB2A, RAB31, RAB34, RAB35, RAB5A, RAB5B, RAB5C, RAB7A, RAB8A, RAB8B, RAC1, RAC2, RACK1, RALB, RAN, RAP1A, RAP1B, RAP2B, RAP2C, RDX, RECK, RFTN1, RHOB, RHOC, RHOG, RNH1, RPL12
- RPL18, RPL23, RPL5, RPL7, RPLP0, RPLP2, RPN1, RPS11, RPS13, RPS14, RPS16, RPS17, RPS18, RPS25, RPS27, RPS27A, RPS3, RPS3A, RPS4X, RPS5, RPS9, RRAS, RRAS2, RTN3, RTN4, RUVBL2, S100A10, S100A11, S100A13, S100A16, S100A6, S100A8, S100A9, SAR1A, SAR1B, SBSN, SCARB2, SDCBP, SDF2L1, SEC22B, SEC23A, SELENBP1, SEPTIN11, SEPTIN2, SEPTIN7, SEPTIN9, SERPINB12, SERPINB6, SERPINE2, SERPINH1
- SH3BGRL3, SH3GLB1, SLC16A1, SLC16A3, SLC1A5, SLC3A2, SLC44A1, SLC44A2, SLC7A5, SNAP23, SND1, SNTB2, SNX3, SNX9, SOD1, SOD2, SPTAN1, SPTBN1, SQSTM1, STAT1, STEAP3, STEAP4, STIP1, STOM, STX4, STXBP1, STXBP3, SUSD2, TAGLN, TAGLN2, TALDO1, TARS1, TASOR, TCP1, TENM3, TENM4, TFRC, TGFBI, TGM2, THY1, TIMP3, TKT, TLN1, TMED10, TMEM119, TPI1, TPM1, TPM3, TPM4, TPP2
- TSN, TTBK2, TTN, TUBA1C, TUBA3C, TUBA4A, TUBB, TUBB1, TUBB2A, TUBB3, TUBB4B, TUBB6, TUT4, TXN, TXNDC5, TXNRD1, UBA1, UCHL1, UGDH, UGP2, UNC13B, USP14, USP5, USP9X, VAMP3, VARS1, VAT1, VAV2, VCL, VCP, VDAC1, VDAC2, VIM, VPS26A, VPS35, WARS1, WDR1, XPNPEP1, XPO1, YES1, YWHAB, YWHAE, YWHAG, YWHAH, YWHAQ, YWHAZ